hsa-miR-19a
Organism: Homo sapiens
Identifier: MIMAT0000073

Regulation collected from pathway and interaction resources:
MYC (Myc proto-oncogene protein) induces transcription of hsa-miR-19a [ENCODE, TransmiR; PMID 17943719, 19066217, 20008931]
MYCN (N-myc proto-oncogene protein) induces transcription of hsa-miR-19a [TransmiR; PMID 17943719, 19351822, 20080637]
AR (Androgen receptor) induces transcription of hsa-miR-19a [TransmiR; PMID 23451058, 27501757]
E2F1 (Transcription factor E2F1) induces transcription of hsa-miR-19a [TransmiR; PMID 17135249, 19066217]
SP1 (Transcription factor Sp1) induces transcription of hsa-miR-19a [ENCODE, TransmiR; PMID 21806958, 26041879]
BMPR1A (Bone morphogenetic protein receptor type-1A) induces transcription of hsa-miR-19a [TransmiR; PMID 24068957]
CCND1 (G1/S-specific cyclin-D1) induces transcription of hsa-miR-19a [TransmiR; PMID 28090171]
CEBPB (CCAAT/enhancer-binding protein beta) represses transcription of hsa-miR-19a [TransmiR; PMID 26868909]
E2F2 (Transcription factor E2F2) induces transcription of hsa-miR-19a [TransmiR; PMID 17135249]
E2F3 (Transcription factor E2F3) induces transcription of hsa-miR-19a [TransmiR; PMID 17135249]
ELK1 (ETS domain-containing protein Elk-1) induces transcription of hsa-miR-19a [TransmiR; PMID 26472816]
ESR1 (Estrogen receptor) induces transcription of hsa-miR-19a [TransmiR; PMID 19706389]
HES1 (Transcription factor HES-1) induces transcription of hsa-miR-19a [TransmiR; PMID 23998804]
MAPK14 (Mitogen-activated protein kinase 14) regulates transcription of hsa-miR-19a [TransmiR; PMID 22828869]
MAX (Protein max) represses transcription of hsa-miR-19a [ENCODE, TransmiR; PMID 21806958]
MNT (Max-binding protein MNT) represses transcription of hsa-miR-19a [TransmiR; PMID 21806958]
MXI1 (Max-interacting protein 1) represses transcription of hsa-miR-19a [ENCODE, TransmiR; PMID 21806958]
NANOG (Homeobox protein NANOG) induces transcription of hsa-miR-19a [TransmiR; PMID 25392304]
NKX2-5 (Homeobox protein Nkx-2.5) induces transcription of hsa-miR-19a [TransmiR; PMID 19148830]
PIM1 (Serine/threonine-protein kinase pim-1) induces transcription of hsa-miR-19a [TransmiR; PMID 23749113]
PTEN (Phosphatidylinositol 3,4,5-trisphosphate 3-phosphatase and dual-specificity protein phosphatase PTEN) regulates transcription of hsa-miR-19a [TransmiR; PMID 18460397]
RELA (Transcription factor p65) induces transcription of hsa-miR-19a [TransmiR; PMID 20144951]
RUNX1 (Runt-related transcription factor 1) represses transcription of hsa-miR-19a [TransmiR; PMID 17589498]
SMAD3 (SMAD family member 3) induces transcription of hsa-miR-19a [TransmiR; PMID 24378993]
SPI1 (Transcription factor PU.1) represses transcription of hsa-miR-19a [TransmiR; PMID 21897363]
SREBF2 (Sterol regulatory element-binding protein 2) induces transcription of hsa-miR-19a [TransmiR; PMID 25550453]
STAT3 (Signal transducer and activator of transcription 3) induces transcription of hsa-miR-19a [TransmiR; PMID 19390056]
STAT5A (Signal transducer and activator of transcription 5A) induces transcription of hsa-miR-19a [TransmiR; PMID 22389215]
TFAP2A (Transcription factor AP-2-alpha) induces transcription of hsa-miR-19a [TransmiR; PMID 24068957]
TLX1 (T-cell leukemia homeobox protein 1) induces transcription of hsa-miR-19a [TransmiR; PMID 19148830]
TLX3 (T-cell leukemia homeobox protein 3) induces transcription of hsa-miR-19a [TransmiR; PMID 19148830]
TP53 (Cellular tumor antigen p53) represses transcription of hsa-miR-19a [TransmiR; PMID 19696742]